iCN718: Peptidoglycan biosynthesis
Organism: Acinetobacter baumannii AYE
11 reactions and 9 genes.

- L-Alanine + ATP C10H12N5O13P3 + UDP-N-acetylmuramate -> ADP C10H12N5O10P2 + H+ + Phosphate + UDP-N-acetylmuramoyl-L-alanine in the cytosol. UDP-N-acetylmuramoyl-L-alanine synthetase (EC 6.3.2.8), encoded by ABAYE_RS01280.
- ATP C10H12N5O13P3 + D-Glutamate + UDP-N-acetylmuramoyl-L-alanine -> ADP C10H12N5O10P2 + H+ + Phosphate + UDP-N-acetylmuramoyl-L-alanyl-D-glutamate in the cytosol. UDP-N-acetylmuramoyl-L-alanyl-D-glutamate synthetase (EC 6.3.2.9), encoded by ABAYE_RS17535.
- Meso-2,6-Diaminoheptanedioate + ATP C10H12N5O13P3 + UDP-N-acetylmuramoyl-L-alanyl-D-glutamate -> ADP C10H12N5O10P2 + H+ + Phosphate + UDP-N-acetylmuramoyl-L-alanyl-D-gamma-glutamyl-meso-2,6-diaminopimelate in the cytosol. UDP-N-acetylmuramoyl-L-alanyl-D-glutamyl-meso-2,6-diaminopimelate synthetase (EC 6.3.2.13), encoded by ABAYE_RS01955.
- D-Alanyl-D-alanine + ATP C10H12N5O13P3 + UDP-N-acetylmuramoyl-L-alanyl-D-gamma-glutamyl-meso-2,6-diaminopimelate -> ADP C10H12N5O10P2 + H+ + Phosphate + UDP-N-acetylmuramoyl-L-alanyl-D-glutamyl-meso-2,6-diaminopimeloyl-D-alanyl-D-alanine in the cytosol. UDP-N-acetylmuramoyl-L-alanyl-D-glutamyl-meso-2,6-diaminopimeloyl-D-alanyl-D-alanine synthetase (EC 6.3.2.10), encoded by ABAYE_RS01960.
- Undecaprenyl phosphate + UDP-N-acetylmuramoyl-L-alanyl-D-glutamyl-meso-2,6-diaminopimeloyl-D-alanyl-D-alanine -> Undecaprenyl-diphospho-N-acetylmuramoyl-L-alanyl-D-glutamyl-meso-2,6-diaminopimeloyl-D-alanyl-D-alanine + UMP C9H11N2O9P in the cytosol. Phospho-N-acetylmuramoyl-pentapeptide-transferase (meso-2,6-diaminopimelate) (EC 2.7.8.13), encoded by ABAYE_RS01965.
- UDP-N-acetyl-D-glucosamine + Undecaprenyl-diphospho-N-acetylmuramoyl-L-alanyl-D-glutamyl-meso-2,6-diaminopimeloyl-D-alanyl-D-alanine -> H+ + Undecaprenyl-diphospho-N-acetylmuramoyl-(N-acetylglucosamine)-L-ala-D-glu-meso-2,6-diaminopimeloyl-D-ala-D-ala + UDP C9H11N2O12P2 in the cytosol. UDP-N-acetylglucosamine-N-acetylmuramyl-(pentapeptide)pyrophosphoryl-undecaprenol N-acetylglucosamine transferase (EC 2.4.1.227), encoded by ABAYE_RS01275.
- ATP C10H12N5O13P3 + Ammonium + Undecaprenyl-diphospho-N-acetylmuramoyl-(N-acetylglucosamine)-L-ala-D-glu-meso-2,6-diaminopimeloyl-D-ala-D-ala -> ADP C10H12N5O10P2 + H+ + Phosphate + Undecaprenyl-diphospho-N-acetylmuramoyl-(N-acetylglucosamine)-L-alanyl-D-glutaminyl-meso-2,6-diaminopimeloyl-D-alanyl-D-alanine in the cytosol. GLNSP3 (EC 6.3.1.2), encoded by ABAYE_RS06065 or ABAYE_RS07520.
- Undecaprenyl-diphospho-N-acetylmuramoyl-(N-acetylglucosamine)-L-alanyl-D-glutaminyl-meso-2,6-diaminopimeloyl-D-alanyl-D-alanine -> Ppeptido + Undecaprenyl diphosphate in the cytosol. PPEPTIDO, no gene assigned.
- D-Alanine [cytosol] + Ppeptido [cytosol] -> 0.8 D-Alanine [extracellular space] + 0.9208 Peptido [cytosol]. PEPTIDO, no gene assigned.
- H2O + Undecaprenyl diphosphate -> H+ + Phosphate + Undecaprenyl phosphate in the cytosol. Undecaprenyl-diphosphatase, encoded by ABAYE_RS04130.
- 5 Glycine + Undecaprenyl-diphospho-N-acetylmuramoyl-L-alanyl-D-glutamyl-meso-2,6-diaminopimeloyl-D-alanyl-D-alanine -> Undecaprenyl-diphospho-N-acetylmuramoyl-(N-acetylglucosamine)-L-alanyl-D-glutaminyl-meso-2,6-diaminopimeloyl-D-alanyl-D-alanine in the cytosol. LADMA6, no gene assigned.

Genes: ABAYE_RS06065, ABAYE_RS07520, ABAYE_RS01280, ABAYE_RS17535, ABAYE_RS01955, ABAYE_RS01960, ABAYE_RS01965, ABAYE_RS01275, ABAYE_RS04130